Tricarboxylic acid cycle in Mycobacterium leprae (strain Br4923)

Class: Carbohydrate metabolism

Sub-pathway: succinate from succinyl-CoA (ligase route)
Step 1 of 1: Succinate--CoA ligase [ADP-forming] subunit beta, gene sucC (MLBr00155), UniProt B8ZU00, EC 6.2.1.5
  succinyl-CoA + ADP + phosphate => succinate + ATP + CoA [RHEA:17661]
  succinyl-CoA + GDP + phosphate => GTP + succinate + CoA [RHEA:22120]
  Cofactors: Mg(2+)
  Evidence for the pathway: by sequence model
